Pathway figure: Applications of Genetically-Encoded Biosensors for the Construction and Control of Biosynthetic Pathways
Paper: Applications of Genetically-Encoded Biosensors for the Construction and Control of Biosynthetic Pathways. Josh K. Michener, et al. Metab Eng. ;14(3):212-222. PMC3256257, F4

Caption: (A) A block diagram for an existing lycopene controller (). The sensor measures the output (acetyl phosphate) and converts it into a modular biological signal (transcription from the glnAp2 promoter). The controller connects that signal to the actuator, expression of the rate limiting pathway enzymes. (B) Molecular implementation of the lycopene controller. The precursor (triangle) is converted into acetyl phosphate by endogenous enzymes. Overproduction of acetyl phosphate leads to expression of Idi and Pps, diverting flux to lycopene. (C) A block diagram of a hypothetical controller combining a biofuels-responsive controller () and an integral controller (). (D) Molecular implementation of the hypothetical biofuels controller. A butanol-responsive transcription factor is used to regulate activator expression. The activator has a degradation tag, leading to constant degradation by ClpXP. The activator also induces expression of the efflux pump, lowering the intracellular butanol concentration.
